Reactive Astrocytes: Critical Players in the Development of Chronic Pain
Reactive Astrocytes: Critical Players in the Development of Chronic Pain. James Tang, et al. Front Psychiatry. 2021;12:682056. PMC8192827, F2

Potential mechanisms through which astrocyte-neuronal metabolic coupling and lactate release can mediate pain-related neuronal activity. (1) Lactate taken up by neurons via MCT2 is converted to pyruvate, where it can be used to generate ATP through oxidative phosphorylation. (2) Neurons express HCAR1, a Gi-protein coupled receptor which inhibits adenylyl cyclase and reduces intracellular cAMP. Neurons also appear to express an unidentified lactate receptor which activates adenylyl cyclase and increases cAMP. (3) Similarly, astrocytes have been found to express HCAR1, however recent findings also suggest the presence of a lactate receptor which exerts opposite effects and activates rather than inhibits adenylyl cyclase. (4) Lactate binding to HCAR1 was recently associated with a non-Gi-protein mechanism, acting through β-arrestin2-MAPK-signaling. The β-arrestin2-MAPK pathway has been associated with induction of astrocyte proliferation. (5) Glutamate released into the synaptic cleft is taken up by astrocytes via GLT-1 and GLAST. Astrocytic GS converts glutamate to glutamine, which is exported and taken up by neurons. Altered GLT-1/GLAST expression may affect synaptic transmission through dysregulation of extracellular glutamate concentrations.
